The Autophagy-related Phagophore-formation Transporter (APT) Family (TC 9.A.15)
============================================================

Transporter Classification Database family. Class 9: Incompletely Characterized Transport Systems; subclass 9.A: Recognized transporters of unknown biochemical mechanism. Superfamily: Protein Kinase (PK) Superfamily.

Autophagy is the degradation of a cell's own components within lysosomes (or the analogous yeast vacuole), and its malfunction contributes to a variety of human diseases. Atg9 is the sole integral membrane protein required in formation of the initial sequestering compartment, the phagophore, and it plays a key role in membrane transport as a phospholipid scramblase (Nakao and Nakano 2022); the phagophore presumably expands by vesicular addition to form a complete autophagosome. Atg9 functions at the phagophore assembly site (PAS) (Munakata and Klionsky, 2010). He et al. (2008) reported that Atg9 molecules self-associate independently of other known autophagy proteins in both nutrient-rich and starvation conditions. Mutational analyses revealed that self-interaction is critical for anterograde transport of Atg9 to the PAS. The ability of Atg9 to self-interact is required for both selective and nonselective autophagy at the step of phagophore expansion at the PAS. Atg9 multimerization facilitates membrane flow to the PAS for phagophore formation. It includes 6 putative TMSs.

Eukaryotic cells employ autophagy to degrade damaged or obsolete organelles and proteins (Umemiya et al., 2007). Central to this process is the formation of autophagosomes, double-membrane vesicles responsible for delivering cytoplasmic material to lysosomes. In the past decade many autophagy-related genes, Atg, have been identified that are required for autophagic functions. In all types of autophagy, a core molecular machinery has a critical role in forming sequestering vesicles, the autophagosome, which is the hallmark morphological feature of this dynamic process. Additional components allow autophagy to adapt to the changing needs of the cell (Xie and Klionsky, 2007). The phagophore-lysosome/vacuole fusion strategy can rescue defective autophagy due to failed phagophore closure in both yeast and Homo (Liang 2023). V-9302 in combination with trametinib inhibits the trametinib-induced autophagy, thereby enhancing pyroptosis in cancer cells (Liu et al. 2025).

In yeast, approximately 31 autophagy-related (Atg) proteins have been identified. Most of them reside at the phagophore assembly site (PAS). Geng et al. (2008) reported the application of fluorescence microscopy to study the amount of Atg proteins at the PAS. They found that an increase in the amount of Atg11 at the PAS enhanced the recruitment of Atg8 and Atg9 to this site and facilitated the formation of more cytoplasm-to-vacuole targeting vesicles. In response to autophagy induction, the amount of most Atg proteins remained unchanged at the PAS, whereas an enhanced recruitment of Atg8 and 9 at this site was observed. During autophagy, the amount of Atg8 at the PAS showed a periodic change, indicating the formation of autophagosomes, and both Atg8 and Atg12 were ubiquitinylated (Geng and Klionsky, 2008). Novel Atg proteins and the stages of their action have been identified (Backues et al. 2015).

Atg9 is the only characterized transmembrane protein that is absolutely required for Cvt vesicle formation, and it is proposed to carry membrane from peripheral donor sites to the phagophore assembly site where the vesicle forms. It is also a lipid scramblase that mediates autophagosomal membrane expansion (Matoba et al. 2020). Additional proteins, including Atg11, Atg23, and Atg27, are involved in the anterograde movement, whereas Atg1-Atg13 and Atg2-Atg18 are required for the retrograde return to the peripheral sites (Munakata and Klionsky, 2010). Atg11 and Atg23 show low sequence similarity to MLP1 and MLP2 of the Nuclear Pore Complex (NPC; 1.A.75.1.1). These proteins include repeat sequences. Atg1 is a serine, thereonine protein kinase; also called autophagy protein 3 or cytoplasm to vacuole targeting protein 10.

Intestinal Paneth cells limit bacterial invasion by secreting antimicrobial proteins, including lysozyme. However, invasive pathogens can disrupt the Golgi apparatus, interfering with secretion and compromising intestinal antimicrobial defense. Bel et al. 2017 showed that during bacterial infection, lysozyme is rerouted via secretory autophagy, an autophagy-based alternative secretion pathway. Secretory autophagy was triggered in Paneth cells by bacteria-induced endoplasmic reticulum (ER) stress, required extrinsic signals from innate lymphoid cells, and limited bacterial dissemination. Secretory autophagy was disrupted in Paneth cells of mice harboring a mutation in autophagy gene Atg16L1 that confers increased risk for Crohn's disease in humans. These findings identify a role for secretory autophagy in intestinal defense and suggest why Crohn's disease is associated with genetic mutations that affect both the ER stress response and autophagy (Bel et al. 2017).

The lysosome (or vacuole in yeast) is the central organelle responsible for cellular degradation and nutrient storage. Lysosomes receive cargo from the secretory, endocytic, and autophagy pathways. Many of these proteins and lipids are delivered to the lysosome membrane, and some are degraded in the lysosome lumen, whereas others appear to be recycled. Suzuki and Emr 2018 identified the transmembrane autophagy protein Atg27 as a physiological cargo recycled from the vacuole. Atg27 is delivered to the vacuole membrane and then recycled using a two-step recycling process. First, Atg27 is recycled from the vacuole to the endosome via the Snx4 complex and then from the endosome to the Golgi via the retromer complex TC# 9.A.3). During the process of vacuole-to-endosome retrograde trafficking, Snx4 complexes assemble on the vacuolar surface and recognize specific residues in the cytoplasmic tail of Atg27. This pathway maintains the normal composition and function of the vacuole membrane (Suzuki and Emr 2018).

Autophagy is a highly conserved recycling process of eukaryotic cells that degrades protein aggregates and damaged organelles with the participation of autophagy-related proteins. Membrane bending is a key step in autophagosome membrane formation and nucleation. A variety of autophagy- related proteins (ATGs) are needed to sense and generate membrane curvature, which then complete the membrane remodeling process. The Atg1 complex, Atg2-Atg18 complex, Vps34 complex, Atg12-Atg5 conjugation system, Atg8-phosphatidylethanolamine conjugation system, and transmembrane protein Atg9 promote the production of autophagosomal membranes directly or indirectly through their specific structures to alter membrane curvature (Liu et al. 2023). There are three common mechanisms to explain the change in membrane curvature. For example, the BAR domain of Bif-1 senses and tethers Atg9 vesicles to change the membrane curvature of the isolation membrane (IM), and the Atg9 vesicles are reported as a source of the IM in the autophagy process. The amphiphilic helix of Bif-1 inserts directly into the phospholipid bilayer, causing membrane asymmetry, and thus changing the membrane curvature of the IM. Atg2 forms a pathway for lipid transport from the endoplasmic reticulum to the IM, and this pathway also contributes to the formation of the IM. Liu et al. 2023 introduced the phenomena and causes of membrane curvature changes in the process of macroautophagy as well as the mechanisms of ATGs in membrane curvature and autophagosome membrane formation.

The table (Table 3) presented below is taken from (Munakata and Klionsky 2010).